(6R)-5,10-methenyltetrahydrofolate + H2O = (6S)-5-formyl-5,6,7,8-tetrahydrofolate + H(+)
Rhea reaction RHEA:34767

Left side:
- (6R)-5,10-methenyltetrahydrofolate: CHEBI:57455; formula C20H20N7O6, charge -1; SMILES Nc1nc2c(c(=O)[nH]1)[N+]1=CN(c3ccc(C(=O)N[C@@H](CCC(=O)[O-])C(=O)[O-])cc3)C[C@H]1CN2
- H2O [water]: CHEBI:15377; formula H2O, charge 0; SMILES O
Right side:
- (6S)-5-formyl-5,6,7,8-tetrahydrofolate [(6S)-5-formyltetrahydrofolate(2−)]: CHEBI:57457; formula C20H21N7O7, charge -2; SMILES Nc1nc2c(c(=O)[nH]1)N(C=O)[C@@H](CNc1ccc(C(=O)N[C@@H](CCC(=O)[O-])C(=O)[O-])cc1)CN2
- H(+) [hydron]: CHEBI:15378; formula H, charge 1; SMILES [H+]
Reaction SMILES (left to right): [H][C@]12CNC3=C(C(=O)NC(N)=N3)/[N+]1=C/N(C1=CC=C(C(=O)N[C@@H](CCC(=O)[O-])C(=O)[O-])C=C1)C2.[H]O[H]>>[H]C(=O)N1C2=C(N=C(N)NC2=O)NC[C@@H]1CNC1=CC=C(C(=O)N[C@@H](CCC(=O)[O-])C(=O)[O-])C=C1.[H+]
Status: approved, chemically balanced.
Cross-references: EcoCyc RXN-6321; MetaCyc RXN-6321
Comment: This reaction can occur spontaneously. 5-Formyltetrahydrofolate (5-CHO-THF) is a damage product formed from 5,10-methenyltetrahydrofolate by a side reaction of serine hydroxymethyltransferase (PMID:8480361) or spontaneously at low pH (PMID:20952389).

Enzymes curated in Swiss-Prot (7 proteins, 7 organisms):
- Escherichia coli (strain K12): glyA, Serine hydroxymethyltransferase (P0A825; experimental; PMID:10858298, PMID:2201683)
- Oryctolagus cuniculus (Rabbit): SHMT1, Serine hydroxymethyltransferase, cytosolic (P07511; physiological direction left-to-right; experimental; PMID:15170323, PMID:2201683)
- Bos taurus (Bovine): SHMT1, Serine hydroxymethyltransferase, cytosolic (Q5E9P9; physiological direction left-to-right; by similarity)
- Homo sapiens (Human): SHMT1, Serine hydroxymethyltransferase, cytosolic (P34896; physiological direction left-to-right; by similarity)
- Mus musculus (Mouse): Shmt1, Serine hydroxymethyltransferase, cytosolic (P50431; physiological direction left-to-right; by similarity)
- Ovis aries (Sheep): SHMT1, Serine hydroxymethyltransferase, cytosolic (P35623; physiological direction left-to-right; by similarity)
- Pongo abelii (Sumatran orangutan) (Pongo pygmaeus abelii): SHMT1, Serine hydroxymethyltransferase, cytosolic (Q5RFK5; physiological direction left-to-right; by similarity)

Literature: PMID:20952389, PMID:23334546, PMID:2201683, PMID:8480361
